Organism: Prochlorococcus marinus (strain NATL2A)

Sub-pathway: pyridoxine 5'-phosphate from D-erythrose 4-phosphate
Step 5 of 5: Pyridoxine 5'-phosphate synthase, gene pdxJ (PMN2A_0642), UniProt Q46K45, EC 2.6.99.2
  3-amino-2-oxopropyl phosphate + 1-deoxy-D-xylulose 5-phosphate = pyridoxine 5'-phosphate + phosphate + 2 H2O + H(+) [RHEA:15265]
  Location: Cytoplasm
  Evidence for the pathway: by sequence model

Pathway: pyridoxine 5'-phosphate biosynthesis (cofactor biosynthesis) in Prochlorococcus marinus (strain NATL2A).
